Graphical illustration of the PKGIB/IRAG1 signaling pathway
Novel Functional Features of cGMP Substrate Proteins IRAG1 and IRAG2. Sally Prüschenk, et al. Int J Mol Sci. 2023 Jun;24(12). PMC10298018, F2

Graphical illustration of the PKGIβ/IRAG1 signaling pathway. The PKGIβ (light green) interacts with IRAG1 (red) by its leucine zipper region (dark green). After cGMP-dependent phosphorylation, IRAG1 inhibits Ca2+ release from the endoplasmic/sarcoplasmic reticulum (dashed arrow) via the IP3R-I (blue). For detailed description, see text below

Possible Homo sapiens genes, matched automatically to the figure's text: FZD4, NMUR1, LPAR3, LGR6, MRGPRX3, MRGPRX4, GPR151, OXER1, GPRC6A, MRGPRX1, VN1R17P, GPR166P, GRM1, GRM2, GRM3, GRM4, GRM5, GRM6, GRM7, GRM8, CASR, GABBR1, GABBR2, GPR156, GPR158, GPR179, GPRC5A, GPRC5B, GPRC5C, GPRC5D, NOS1, NOS2, NOS3, PGC, MTG1, SGCB, GUCY1A2, GUCY1A1, GUCY1B1, GUCY1B2, HSPG2, PLCE1, PLCZ1, PLCB1, PLCB2, PLCB3, PLCB4, PLCD1, PLCD3, PLCD4, PLCG1, PLCG2, IRAG1
